Context-dependent regulation of Rho GTPase signaling
Transcriptional regulation of Rho GTPase signaling. Daniel R Croft, et al. Transcription. 2011 Sep-Oct;2(5):211-215. PMC3265777, F2

Context-dependent regulation of Rho GTPase signaling. (A) TGFβ-dependent regulation of RhoB activity. TGFβ upregulates RhoB expression by a MEK/ERK-dependent and Smad-dependent pathway. Once activated, RhoB signals through the ROCK-LIMK pathway to alter cell motility and migration. (B) RhoB-dependent cell death following DNA damage. Ionizing radiation (IR) triggers the DNA damage response to activate Ect2 and Net1. These GEFs promote the GTP exchange and activation of RhoB. Activated RhoB signals via the JNK pathway to induce the pro-apoptotic protein BIM and cell death. A positive feedback loop might allow JNK phosphorylation to further increase RHOB transcription and amplify RhoB-dependent cell death. (C) p53 regulates pro-survival functions of Rho GTPases. Caspase-3 is activated in response to genotoxic stress and cleaves and activates ROCK1. This kinase phosphorylates a number of substrates (including MYPT1 and MLC), which modify the actin cytoskeleton and ultimately generate contractile force within the cell. This increased contractility provides the force required for apoptotic membrane blebbing and disruption of the nucleus. RhoE can bind and inhibit ROCK1 activity, thereby promoting cell survival. A separate pro-survival pathway is triggered downstream of p53 by the upregulation and activation of RhoC and LIMK2. Signaling via an as yet unknown substrate of LIMK2 promotes cell survival.

Automatic matches of the figure's words to Homo sapiens gene names (unchecked): ECT2, RHOB, CASP3, RHOC, LIMK2
